Organism: Lactobacillus delbrueckii subsp. bulgaricus ATCC BAA-365
Source: RegPrecise 3
Regulator type: RNA regulatory element
Size: 1 genes in 1 operons
Method: comparative genomics reconstruction; positions are relative to the first gene's start codon

Regulated operons:
- ribU. Element: GTTGTCTTCGGGGCA... at -195 (score 84.7). Genes: ribU (LBUL_0772): Substrate-specific component RibU of riboflavin ECF transporter.

Regulon: FMN regulon
Biological process: Riboflavin biosynthesis
Effector: Flavin mononucleotide
Regulator family: RF00050
Regulog: FMN - Lactobacillaceae
